V2 receptor
Class: G protein-coupled receptor
Family: Vasopressin and oxytocin receptors
Genes: human AVPR2; mouse Avpr2; rat Avpr2

Ligands:
Endogenous: oxytocin [OXT|Oxt|Oxt] (agonist, full agonist; pKi 5.4-6.8; human; PMID 9884074, 9322919, 9459574, 9264324, 7774575, 12660315)
Endogenous: vasopressin [AVP|Avp|Avp] (agonist, full agonist; pKi 7.9-9.1; human; PMID 9884074, 10780976, 9322919, 12446593, 9459574, 15084136, 9264324, 9864265, 10519430, 7774575, 11012895)
Approved drug: desmopressin (agonist, full agonist; pKi 8.7; rat; PMID 9792651)
Approved drug: desmopressin (agonist, full agonist; pKi 7.2-8.6; human; PMID 9884074, 10780976, 9322919, 15084136, 9264324, 7774575, 11012895, 9792651)
Approved drug: atosiban (antagonist; pKi 5.5-6.0; human; PMID 12660315, 14722330)
Approved drug: conivaptan (antagonist, selective; pKi 9.4; human; PMID 20471258)
Approved drug: tolvaptan (antagonist; pKi 8.9; rat; PMID 9864265)
Approved drug: tolvaptan (antagonist, selective; pKi 9.4; human; PMID 9864265)
DAVP (agonist, full agonist; pKi 7.3-7.6; human; PMID 7774575, 9792651)
DAVP (agonist, full agonist; pKi 8.3; rat; PMID 9792651)
LIT-001 (agonist; pKi 5.8; human; PMID 30199637)
LVP [AVP] (agonist, full agonist; pKi 7.0-8.5; human; PMID 9322919, 11012895)
OPC-51803 (agonist, full agonist, selective; pKi 7.0; human; PMID 10780976)
VNA932 (agonist, full agonist, selective; pIC50 7.1; human; PMID 16297621)
[3H]AVP (human, mouse, rat) (agonist, full agonist; pKd 8.8; rat; PMID 9792651)
[3H]AVP (human, mouse, rat) (agonist, full agonist; pKd 8.4-9.4; human; PMID 9884074, 10780976, 9459574, 9864265, 9792651)
[3H]OT (human, mouse, rat) (agonist, full agonist; pKd 5.8; human)
[3H]dDAVP (agonist, full agonist; pKd 7.2-9.1; human; PMID 2964362)
[Phe3]OT (agonist, full agonist; pKi 7.1; human; PMID 7774575)
[Val4]AVP (agonist, full agonist; pKi 8.4; human; PMID 12446593)
arginine vasotocin (agonist, full agonist; pKi 7.6-8.2; human; PMID 9322919, 7774575)
dAVP (agonist, full agonist; pKi 8.3; human; PMID 12446593, 15084136)
dVDAVP (agonist, full agonist; pKi 8.6-9.1; human; PMID 9322919, 12446593)
d[D-Pal2]AVP (agonist; pKi 5.0-5.2; human; PMID 9322919, 12446593, 1649739)
d[D-Phe2]AVP (agonist, full agonist; pKi 6.6; human; PMID 12446593)
d[Cha4,Dab8]VP (agonist, full agonist; pKi 6.3; rat; PMID 17300166)
d[Cha4]AVP (agonist, full agonist; pKi 6.5; human; PMID 12446593)
d[Cha4]LVP (agonist, full agonist; pKi 6.2; rat; PMID 17300166)
d[Leu4,Dap8]VP (agonist, full agonist; pKi 6.6; rat; PMID 17300166)
d[Leu4Lys8]VP (agonist, full agonist; pKi 7.0; rat; PMID 17300166)
d[Leu4]AVP (agonist, full agonist; pKi 6.6; human; PMID 15084136)
d[Val4,DArg8]VP (agonist, full agonist, selective; human)
OH-LVA (antagonist; pKi 6.4; human; PMID 9322919)
OPC-21268 (antagonist; pKi 4.5; human; PMID 9322919)
RWJ-351647 (antagonist; pKi 9.0; human; PMID 16620295)
Ro5028442 (antagonist; pKi 4.5; human; PMID 25654260)
SKF-105494 (antagonist; pKi 8.9; human; PMID 11012895)
YM 218 (antagonist; pKi 6.4; human; PMID 15661579)
YM 471 (antagonist; pKi 8.9; human; PMID 11429400)
[125I]d(CH2)5[D-Ile2,Ile4,Tyr-NH29]AVP (antagonist; pKd 9.5; rat; PMID 9792651)
[125I]d(CH2)5[D-Ile2,Val4,Tyr-NH29]AVP (antagonist; pKd 9.2; rat; PMID 9792651)
[125I]d(CH2)5[D-Tyr(Et)2,Ile4,Tyr-NH29]AVP (antagonist; pKd 9.3; rat; PMID 9792651)
[125I]d(CH2)5[D-Tyr(Et)2,Ile4,Tyr-NH29]AVP (antagonist; pKd 9.1; human; PMID 9792651)
[125I]d(CH2)5[D-Tyr(Et)2,Val4,Tyr-NH29]AVP (antagonist; pKd 9.4; rat; PMID 9792651)
[125I]d(CH2)5[D-Tyr(Et)2,Val4,Tyr-NH29]AVP (antagonist; pKd 9.1; human; PMID 9792651)
[3H]SR 121463A (antagonist, inverse agonist; pKd 8.4-9.3; human; PMID 9792651, 8981918)
[Phaa1,D-Tyr(Et)2,Lys6,des-Gly9]AVP (antagonist; pKi 6.5-6.6; human; PMID 9322919, 11012895)
[Phaa1,D-Tyr(Et)2,Val4,Lys6,Tyr-NH28,des-Gly9]AVP (antagonist; pKi 5.7; human; PMID 9322919)
[Phaa1,D-Tyr(Me)2,Arg6,Tyr-NH29]AVP (antagonist; pKi 6.5; human; PMID 9322919)
[Phaa1,D-Tyr2,Val4,Arg6,Arg-NH29]AVP (antagonist; pKi 6.6; human; PMID 9322919)
[tBaa1,D-Tyr(Et)2,Val4,Lys6,Arg-NH28,des-Gly9]AVP (antagonist; pKi 7.3; human; PMID 9322919)
balovaptan (antagonist; pKd 5.0; human; PMID 31951127)
d(CH2)5[D-Ile2,Ile4,Ala-NH29]AVP (antagonist; pKi 7.1-7.7; human; PMID 9322919, 11012895)
d(CH2)5[D-Ile2,Ile4,Ala-NH2]AVP (antagonist; pKi 7.1; human; PMID 9322919)
d(CH2)5[D-Ile2,Ile4,Tyr-NH29]AVP (antagonist; pKi 6.9; human; PMID 9792651)
d(CH2)5[D-Ile2,Ile4,Tyr-NH29]AVP (antagonist; pKi 8.4; rat; PMID 9792651)
d(CH2)5[D-Ile2,Ile4]AVP (antagonist, selective; pKi 6.9-8.4; human; PMID 11012895, 9792651)
d(CH2)5[D-Ile2,Val4,Tyr-NH29]AVP (antagonist; pKi 8.6; rat; PMID 9792651)
d(CH2)5[D-Ile2,Val4,Tyr-NH29]AVP (antagonist; pKi 7.3; human; PMID 9792651)
d(CH2)5[D-Tyr(Et)2,Val4,Tyr-NH29]AVP (antagonist; pKi 9.1; human; PMID 10866830)
d(CH2)5[Tyr(Et)2,Val4,des-Gly9]AVP (antagonist; pKi 8.0-8.3; human; PMID 9884074, 11012895)
d(CH2)5[Tyr(Me)2,Thr4,Phe(3I,4N3)-NH29]OVT (antagonist; pKi 6.7; human; PMID 11337500)
d(CH2)5[Tyr(Me)2,Thr4,Tyr-NH29]OVT (antagonist; pKi 6.0; human; PMID 9322919, 11012895)
d(CH2)5[Tyr(Me)2,Thr4]OVT (antagonist; pKi 5.2; human; PMID 9322919)
d(CH2)5[Tyr(Me)2]AVP (antagonist; pKi 6.7-7.1; human; PMID 9884074, 9322919, 9459574, 9264324, 10866830, 11012895)
d[Pen1,Tyr(Me)2]AVP (antagonist; pKi 6.4-6.7; human; PMID 9884074, 11012895)
lixivaptan (antagonist, inverse agonist, selective; pKi 8.9-9.2; human; PMID 11012895, 9651149)
mozavaptan (antagonist, inverse agonist; pKi 7.4-8.2; rat; PMID 9864265, 9792651)
mozavaptan (antagonist, inverse agonist, selective; pKi 7.4-8.1; human; PMID 9884074, 9322919, 9864265, 11012895, 9792651)
nelivaptan (antagonist; pKi 5.9; human; PMID 11861823)
relcovaptan (antagonist; pKi 6.6-6.9; human; PMID 9884074, 9322919, 10866830, 11429400, 11012895)
satavaptan (antagonist, selective; pKi 8.4-9.3; human; PMID 9884074, 10519430, 11012895, 9792651, 8981918)
satavaptan (antagonist; pKi 9.3; rat; PMID 9792651)
[3H]desGly-NH2[D-Ile2,Ile4]VP (pKd 8.6; human)

Rank order of potency: vasopressin > oxytocin (Human)
Rank order of potency: vasopressin > oxytocin (Mouse)
Rank order of potency: vasopressin > oxytocin (Rat)